Other signaling pathways of AIM2
The role of AIM2 in inflammation and tumors. Dalang Yu, et al. Front Immunol. 2024;15(NA). PMC11588630, F2

Other signaling pathways of AIM2. In BMDMs, AIM2 forms PANoptosome with Pyrin, ZBP1, ASC, etc., inducing cell pyroptosis, apoptosis, and necrosis; In Th17 cells, the interaction between AIM2 and RORγt promotes Th17 differentiation and IL-17A production; In Microglia, AIM2 inhibits DNA-PK and reduces the production of chemokines and IFN-I; In Treg cells, AIM2 inhibits AKT activation and maintains the lineage stability of Treg cells

Candidate Homo sapiens genes, from OCR of the figure and alias matching: GSDMD, RIPK3, FADD, IL1R1, IRF4, IL23R, NLRP3, AIM2, MLKL, CGAS, IRF3
